trimethyllysine
Mus musculus, Comparative Toxicogenomics Database, MeSH C003712

Effects on cell and tissue processes:
- [1,3-butadiene affects amino acid biosynthetic process] which results in decreased abundance of trimethyllysine, in Lung (PMID 34648870)
